Benzenaminium, 4,4'-(3-oxo-1,5-pentanediyl)bis(N,N-dimethyl-N-2-propenyl-), Dibromide
Schistosoma haematobium, Comparative Toxicogenomics Database, MeSH D002093

Benzenaminium, 4,4'-(3-oxo-1,5-pentanediyl)bis(N,N-dimethyl-N-2-propenyl-), Dibromide results in decreased activity of protein:
- ACHE (PMID 15811534)
